TRIM28: innate immunity interactions
Curated in InnateDB. Organism: Homo sapiens.

- BMI1 interacts with TRIM28 (physical association). coimmunoprecipitation, epithelial cell, prostate gland, PMID 24457600; affinity chromatography technology, PMID 24457600
- CDK2 interacts with TRIM28 (physical association). coimmunoprecipitation, embryonic stem cell line, PMID 21319273; affinity chromatography technology, PMID 21319273
- Complex of 3 interactors (physical association). anti bait coimmunoprecipitation, epithelial cell, melanoma cell line, PMID 21245151
- EED interacts with TRIM28 (physical association). anti bait coimmunoprecipitation, epithelial cell, prostate gland, PMID 24457600; affinity chromatography technology, PMID 24457600
- EZH2 interacts with TRIM28 (physical association). anti bait coimmunoprecipitation, epithelial cell, prostate gland, PMID 24457600; affinity chromatography technology, PMID 24457600
- IRF5 interacts with TRIM28 (physical association). anti tag coimmunoprecipitation, epithelial cell, embryonic kidney cell line, PMID 22995936
- RNF2 interacts with TRIM28 (physical association). anti bait coimmunoprecipitation, epithelial cell, prostate gland, PMID 24457600; affinity chromatography technology, PMID 24457600
- SUZ12 interacts with TRIM28 (physical association). anti bait coimmunoprecipitation, epithelial cell, prostate gland, PMID 24457600; affinity chromatography technology, PMID 24457600
- TRIM28 interacts with STAT1 (physical association). anti bait coimmunoprecipitation, epithelial cell, cervical cancer cell line, PMID 18381204; affinity chromatography technology, PMID 18381204; affinity chromatography technology, PMID 18037959
- TRIM28 interacts with STAT3 (physical association). anti bait coimmunoprecipitation, epithelial cell, liver cancer cell, PMID 18037959; affinity chromatography technology, PMID 18037959
- TRIM28 interacts with Stat3 (physical association). pull down, epithelial cell, embryonic kidney cell line, PMID 24013128
- Ubiquitination reaction involving TRIM28 and UBB (ubiquitination reaction). ubiquitinase assay, T cell, T-lymphocyte cell line, PMID 24816145
- ZNF114 interacts with TRIM28 (physical association). anti tag coimmunoprecipitation, epithelial cell, embryonic kidney cell line, PMID 26186194
- ZNF19 interacts with TRIM28 (physical association). anti tag coimmunoprecipitation, epithelial cell, embryonic kidney cell line, PMID 26186194
- ZNF333 interacts with TRIM28 (physical association). anti tag coimmunoprecipitation, epithelial cell, embryonic kidney cell line, PMID 26186194
- ZNF621 interacts with TRIM28 (physical association). anti tag coimmunoprecipitation, epithelial cell, embryonic kidney cell line, PMID 26186194
- ZNF707 interacts with TRIM28 (physical association). anti tag coimmunoprecipitation, epithelial cell, embryonic kidney cell line, PMID 26186194
- ZNF829 interacts with TRIM28 (physical association). anti tag coimmunoprecipitation, epithelial cell, embryonic kidney cell line, PMID 26186194